Relations of Homo sapiens SNAR-E in Comparative Toxicogenomics Database, through Pathway Commons

SNAR-E is affected by benzo[a]pyrene [PMID 27901495]; methylisothiazolinone [PMID 31629900].